Selenite
KEGG compound C05684

[Properties]
  Formula: SeO3
  Exact mass: 127.9013
  Mol weight: 126.97

[Reactions]
  Hydrogen selenide + 3 NADP+ + 3 H2O <=> Selenite + 3 NADPH + 5 H+ (R03596, EC 1.8.1.9)
  Hydrogen selenide + 3 Acceptor + 3 H2O <=> Selenite + 3 Reduced acceptor + 2 H+ (R03597, EC 1.8.99.-)
  Hydrogen selenide + 6 Oxidized ferredoxin + 3 H2O <=> Selenite + 6 Reduced ferredoxin + 8 H+ (R03600, EC 1.8.7.1)
  Selenium <=> Selenite (R03602)
  2 Ferricytochrome c + Selenite + AMP <=> 2 Ferrocytochrome c + Adenylyl selenate (R04927, EC 1.8.99.2)
  3'-Phosphoadenylyl selenate + NADPH <=> Adenosine 3',5'-bisphosphate + Selenite + NADP+ + H+ (R04940)
  Selenite + H2O + Ferricytochrome c <=> Selenate + Ferrocytochrome c (R07229, EC 1.97.1.9)
  Selenite + 4 Glutathione + 2 H+ <=> Selenodiglutathione + Glutathione disulfide + 3 H2O (R09367)
  p-Benzoquinone + Selenite + H2O + 2 H+ <=> Hydroquinone + Selenate (R13388, EC 1.97.1.14)

[Pathways]
  Selenocompound metabolism (map00450)

[Cross-references]
  PubChem: 7991
  ChEBI: 18212
  NIKKAJI: J2.758.808E
